Monobactam biosynthesis in Sungouiella intermedia
Subsystem of sintGEM, a genome-scale metabolic model of Sungouiella intermedia. It holds 3 reactions and 3 genes.

- ATP + L-aspartate -> 4-phospho-L-aspartate + ADP in the cytoplasm. aspartate kinase (EC 2.7.2.4), encoded by YER052C [Seq_3051]. PMID 9315655.
- 4-phospho-L-aspartate + H+ + NADPH -> L-aspartate 4-semialdehyde + NADP(+) + phosphate in the cytoplasm. aspartate-semialdehyde dehydrogenase (EC 1.2.1.11), encoded by YDR158W [Seq_3667]. PMID 2570346.
- ATP + H+ + sulphate -> 5'-adenylyl sulfate + diphosphate in the cytoplasm. sulfate adenylyltransferase (EC 2.7.7.4), encoded by YJR010W [Seq_2436]. PMID 197388.